Compound: Filiforminol
KEGG compound C17135

## Properties
- Formula: C15H19BrO2
- Exact mass: 310.0568
- Mol weight: 311.21

## Cross-references
- CAS: 62311-76-6
- PubChem: 135626089
- KNApSAcK: C00012561
